Enzyme: D-alanine---alanyl-poly(glycerolphosphate) ligase
EC 6.3.2.16
Class: Ligases > Forming carbon-nitrogen bonds > Acid-D-amino-acid ligases (peptide synthases)
Systematic name: D-alanine:alanyl-poly(glycerolphosphate) ligase (ADP-forming)
Also called: D-alanyl-alanyl-poly(glycerolphosphate) synthetase; D-alanine:membrane-acceptor ligase; D-alanylalanylpoly(phosphoglycerol) synthetase; D-alanyl-poly(phosphoglycerol) synthetase; D-alanine-membrane acceptor-ligase

Reaction:
- ATP + D-alanine + alanyl-poly(glycerolphosphate) = ADP + phosphate + D-alanyl-alanyl-poly(glycerolphosphate)

Reactions in KEGG:
- ATP + D-Alanine + Alanyl-poly(glycerolphosphate) <=> ADP + Orthophosphate + D-Alanyl-alanyl-poly(glycerolphosphate) (R04369)

Substrates:
- ATP; D-alanine; alanyl-poly(glycerolphosphate)

Products:
- ADP; phosphate; D-alanyl-alanyl-poly(glycerolphosphate)

Pathways:
- D-Amino acid metabolism (map00470)

Comment:
- Involved in the synthesis of teichoic acids.

History:
- EC 6.3.2.16 created 1976

References:
- Reusch VM Jr and Neuhaus FC. D-Alanine: membrane acceptor ligase from Lactobacillus casei. J Biol Chem 246:6136-43 (1971) PMID:4399593
